Graphical representation of the transcriptional profile of riboflavin pathway genes in A
Developmental and Stress-Mediated Transcriptional Shifts in Riboflavin Metabolism Pathway in Arabidopsis. Dikran Tsitsekian, et al. Genes (Basel). 2026 Jan;17(1). PMC12840815, F4

Graphical representation of the transcriptional profile of riboflavin pathway genes in A. thaliana across developmental stages, tissues, and abiotic stress conditions. Upregulated and downregulated genes are shown in red and blue, respectively. Genes highlighted in both colors exhibit induction or suppression depending on the stress type. Genes without color show a stable expression pattern. The asterisks mars genes whose expression is altered only under osmotic stress. Most genes display elevated expression in siliques, germinating seeds, seedlings, and leaves. In contrast, FMN/FHY and PYRP2 maintain relatively stable expression across stages and tissues, being induced only in senescent leaves and dry seeds, respectively. This image was created with BioRender (Daras, G. 2025; https://BioRender.com/3p22o59, accessed on 20 August 2025)
